Pathway figure: Hydralazine metabolic pathway
Paper: Effect of N-Acetyltransferase 2 (NAT2) Genotype on the Pharmacokinetics of Hydralazine during Pregnancy. Lyrialle W. Han, et al. J Clin Pharmacol. ;59(12):1678-1689. PMC6813860, F1
